Pathway figure: Non-Coding RNAs in the Regulation of the Proto-Oncogene MYC in Different Types of Cancer
Paper: The Role of Non-Coding RNAs in the Regulation of the Proto-Oncogene MYC in Different Types of Cancer. Ekaterina Mikhailovna Stasevich, et al. Biomedicines. 2021 Aug;9(8):921. PMC8389562, F4
Text mining of the figure suggests these Homo sapiens genes: SNHG3, DANCR, LINC01638, LIN28B, MIR3667, CCAT2, SPOP, MYC, LINC01123, FUBP3, IGF2BP2, MIF, OVAAL, FGF13-AS1, EZH2
Text mining of the figure suggests these Mus musculus genes: Snhg3, Dancr, Lin28b, Mir590, Spop, Myc, Fubp3, Sis, Igf2bp2, Mif, Ezh2

Caption: Control of MYC expression by lncRNAs. Schematic representation of lncRNAs’ influence on MYC gene transcription (blue zone), MYC mRNA (green zone), and c-Myc protein stability (yellow zone). The colored circles indicate the proteins included in the pathway, the dotted line is product processing. See text for description and references.
